Text mining of the figure suggests these Homo sapiens genes: LONP1, GRIN1, GRIN2A, GRIN2B, GRIN2C, GRIN2D, GRIN3A, GRIN3B, DLG4, CALM1, CALM2, CALM3, KRIT1, CAMKMT, NOS1, NOS1AP, CAMK2G, MAPK1, MAPK3, MAPK11, MAPK12, MAPK13, MAPK14, MAPK8, MAPK9, MAPK10

Caption: A descriptive model for the signaling pathway of nNOS in excitatory neurons.
Paper: Neuronal nitric oxide synthase and affective disorders. Qi-Gang Zhou, et al. IBRO Rep. 2018 Dec;5:116-132. PMC6303682, F1
Pathway figure: Descriptive model for the signaling pathway of nNOS in excitatory neurons
